MNXR200671: reaction in the MetaNetX namespace

Reaction: acetyl-CoA (MNXM1104266) + an N-terminal L-aspartyl-L-aspartyl-L-aspartyl-[actin] (MNXM1562679) = an N-terminal N-acetyl-L-aspartyl-L-aspartyl-L-aspartyl-[actin] (MNXM1563017) + CoA (MNXM727276)
Not balanced or not checked.
Compounds:
- acetyl-CoA (MNXM1104266; chebi:57288), C23H34N7O17P3S, charge -4, SMILES CC(=O)SCCNC(=O)CCNC(=O)[C@H](O)C(C)(C)COP(=O)([O-])OP(=O)([O-])OC[C@H]1O[C@@H](N2C=NC3=C2N=CN=C3N)[C@H](O)[C@@H]1OP(=O)([O-])[O-]
- an N-terminal L-aspartyl-L-aspartyl-L-aspartyl-[actin] (MNXM1562679; metacycM:Actin-With-N-Terminal-DDD), C12H14N3O9*, charge -2, SMILES [*]C(=O)[C@H](CC(=O)[O-])NC(=O)[C@H](CC(=O)[O-])NC(=O)[C@@H]([NH3+])CC(=O)[O-]
- an N-terminal N-acetyl-L-aspartyl-L-aspartyl-L-aspartyl-[actin] (MNXM1563017; metacycM:NAc-DDD-Actin), C14H15N3O10*, charge -3, SMILES [*]C(=O)[C@H](CC(=O)[O-])NC(=O)[C@H](CC(=O)[O-])NC(=O)[C@H](CC(=O)[O-])NC(C)=O
- CoA (MNXM727276; chebi:57287), C21H32N7O16P3S, charge -4, SMILES CC(C)(COP(=O)([O-])OP(=O)([O-])OC[C@H]1O[C@@H](N2C=NC3=C2N=CN=C3N)[C@H](O)[C@@H]1OP(=O)([O-])[O-])[C@@H](O)C(=O)NCCC(=O)NCCS
EC numbers: 2.3.1

The same reaction in each source database:
- MetaCyc RXN66-676: acetyl-CoA + an N-terminal L-aspartyl-L-aspartyl-L-aspartyl-[actin] => an N-terminal N-acetyl-L-aspartyl-L-aspartyl-L-aspartyl-[actin] + coenzyme A + H+
